kaempferol
Drosophila melanogaster, Comparative Toxicogenomics Database, MeSH C006552

Interactions in context:
- kaempferol inhibits the reaction [1-Methyl-4-phenyl-1,2,3,6-tetrahydropyridine results in decreased activity of CAT protein] (PMID 36592898)
- kaempferol inhibits the reaction [1-Methyl-4-phenyl-1,2,3,6-tetrahydropyridine results in decreased expression of OPA1 mRNA] (PMID 36592898)
- kaempferol inhibits the reaction [1-Methyl-4-phenyl-1,2,3,6-tetrahydropyridine results in decreased activity of SOD1 protein] (PMID 36592898)

Effects on cell and tissue processes:
- kaempferol inhibits the reaction [1-Methyl-4-phenyl-1,2,3,6-tetrahydropyridine results in increased hydrogen peroxide biosynthetic process], in Torso (PMID 36592898)
- kaempferol inhibits the reaction [1-Methyl-4-phenyl-1,2,3,6-tetrahydropyridine results in increased membrane lipid catabolic process], in Torso (PMID 36592898)
